Relations of Homo sapiens CHST10 in Comparative Toxicogenomics Database, through Pathway Commons
Pathway Commons computed the links between genes from records about chemicals. Many just mean that two genes share a chemical or a treatment in the cited papers.

CHST10 has its expression controlled by TGFB1 [PMID 30165855].
CHST10 is affected by (+)-catechin [PMID 24763279]; 17beta-estradiol [PMID 30165855, 31614463]; N(alpha)-methyl-L-tryptophan [PMID 31054353]; aflatoxin B1 [PMID 30157460]; all-trans-retinoic acid [PMID 33167477]; butanal [PMID 26079696]; leflunomide [PMID 28988120]; potassium chromate [PMID 22714537]; sodium arsenite [PMID 28589171]; temozolomide [PMID 31758290].